Text mining of the figure suggests these Homo sapiens genes: S1PR1, S1PR2, S1PR3, RHO, SPHK2, S1PR4, SPHK1
Text mining of the figure suggests these Mus musculus genes: fa, S1pr1, S1pr2, S1pr3, Rho, Sphk2, S1pr4, Sphk1

Caption: Sphingosine-1-phosphate receptor (S1PR) modulators in clinical trials for gastrointestinal cancers (GI) (adapted from []). Extracellular S1P binds to S1P transmembrane receptors (S1PR1-5) coupled to different G-proteins, which activate different internal signalling pathways within the cell. S1PR modulators bind to one or more of the S1PRs to block or activate the S1PR signalling as illustrated. Each of the S1PR modulators, as illustrated, are currently registered with National Institute of Health (NIH) clinical trials to determine their efficacy in GI inflammatory disease. * Denotes S1PR modulators approved for clinical use (see Table 3). JTE013 is a competitive antagonist specific for S1PR2 (only in pre-clinical use). A denotes agonist; Ant denotes antagonist. FA denotes functional antagonist. Note: S1PRs effects are dependent on timing and concentration of the modulator.
Paper: Targeting Chronic Inflammation of the Digestive System in Cancer Prevention: Modulators of the Bioactive Sphingolipid Sphingosine-1-Phosphate Pathway. Eileen M. McGowan, et al. Cancers (Basel). 2022 Feb;14(3):535. PMC8833440, F2
Pathway figure: Targeting Chronic Inflammation of the Digestive System in Cancer Prevention: Modulators of the Bioactive Sphingolipid Sphingosine-1-Phosphate Pathway
